Ras-related protein Rab-26
KEGG ortholog K07913
Symbol: RAB26

## Functional classification
* KEGG Orthology (KO) > Brite Hierarchies > Protein families: genetic information processing > Membrane trafficking
* KEGG Orthology (KO) > Brite Hierarchies > Protein families: signaling and cellular processes > GTP-binding proteins
* Membrane trafficking > Exocytosis > Small GTPases and associated proteins > Rab GTPases
* GTP-binding proteins > Small (monomeric) G-proteins > Rab Family > Rab26/37

## Genes in model organisms
* Homo sapiens (human): RAB26
* Mus musculus (house mouse): Rab26
* Rattus norvegicus (rat): Rab26
* Danio rerio (zebrafish): rab26

## References
* Tian X et al. RAB26 and RAB3D are direct transcriptional targets of MIST1 that regulate exocrine granule maturation. Mol Cell Biol 30:1269-84 (2010) doi:10.1128/MCB.01328-09
